Organism: Homo sapiens

Ligands in cell-cell communication lists:
INHBA (Inhibin beta A chain): listed by Baccin 2019 (via LIANA), CellCall (via LIANA), CellTalkDB, ConnectomeDB2025, EMBRACE (via LIANA), Guide to Pharmacology (via LIANA), HPMR (via LIANA), LRdb, NicheNet v1, NicheNet v2, OmniPath ligrecextra, Pavlicev 2017, Qiao 2014, Ramilowski 2015, Raredon 2019, connectomeDB2020, iTALK; secreted ligand; literature supported; stimulation; TGFB; PMID 12466190, 11266516, 15196700, 35643319, 9032295, 11266510, 9605406, 10746731, 8389764, 1646080, 24018044
INHBC (Inhibin beta C chain): listed by Baccin 2019 (via LIANA), CellCall (via LIANA), CellPhoneDB (via LIANA), CellPhoneDB v5, CellTalkDB, Cellinker (via LIANA), ConnectomeDB2025, EMBRACE (via LIANA), LRdb, NicheNet v1, NicheNet v2, OmniPath ligrecextra, Pavlicev 2017, Qiao 2014, Ramilowski 2015, connectomeDB2020, iTALK; Signaling by Inhibin/Activin; ligand-receptor; secreted ligand; literature supported; stimulation; PMID 22710174, 12651901, 25180271
BMP6 (Bone morphogenetic protein 6): listed by Baccin 2019 (via LIANA), CellTalkDB, ConnectomeDB2025, EMBRACE (via LIANA), Guide to Pharmacology (via LIANA), LRdb, NicheNet v1, NicheNet v2, OmniPath ligrecextra, Pavlicev 2017, Qiao 2014, Ramilowski 2015, Raredon 2019, connectomeDB2020, iTALK; secreted ligand; inferred from the human pair; literature supported; stimulation; BMP; PMID 10504300
INHBB (Inhibin beta B chain): listed by Baccin 2019 (via LIANA), CellCall (via LIANA), CellTalkDB, ConnectomeDB2025, EMBRACE (via LIANA), Guide to Pharmacology (via LIANA), LRdb, NicheNet v1, NicheNet v2, OmniPath ligrecextra, Pavlicev 2017, Qiao 2014, Ramilowski 2015, connectomeDB2020, iTALK; secreted ligand; literature supported; stimulation; PMID 12466190, 11266516, 15196700, 28126904, 35643319, 9872992, 33961781
BMP2 (Bone morphogenetic protein 2): listed by Baccin 2019 (via LIANA), CellTalkDB, ConnectomeDB2025, EMBRACE (via LIANA), Guide to Pharmacology (via LIANA), NicheNet v1, NicheNet v2, OmniPath ligrecextra, Pavlicev 2017, Qiao 2014, Ramilowski 2015, Raredon 2019, connectomeDB2020, iTALK; secreted ligand; literature supported; stimulation; BMP; PMID 21702718, 9748228, 18070108, 10880444, 17483092, 25938661, 16672363, 17295905, 20959140
BMP7 (Bone morphogenetic protein 7): listed by Baccin 2019 (via LIANA), CellTalkDB, ConnectomeDB2025, EMBRACE (via LIANA), Guide to Pharmacology (via LIANA), LRdb, NicheNet v1, NicheNet v2, OmniPath ligrecextra, Pavlicev 2017, Qiao 2014, Ramilowski 2015, connectomeDB2020, iTALK; secreted ligand; literature supported; stimulation; PMID 7790373, 9748228, 12667445, 19735544, 18070108
GDF9 (Growth/differentiation factor 9): listed by Baccin 2019 (via LIANA), CellTalkDB, Cellinker (via LIANA), EMBRACE (via LIANA), Guide to Pharmacology (via LIANA), LIANA consensus, LRdb, NicheNet v1, NicheNet v2, OmniPath ligrecextra, Qiao 2014, Ramilowski 2015, connectomeDB2020, iTALK; secreted ligand; literature supported; predicted; stimulation; PMID 12135884
INHA (Inhibin alpha chain): listed by Baccin 2019 (via LIANA), CellTalkDB, ConnectomeDB2025, EMBRACE (via LIANA), Guide to Pharmacology (via LIANA), LRdb, NicheNet v1, NicheNet v2, OmniPath ligrecextra, Pavlicev 2017, Qiao 2014, Ramilowski 2015, connectomeDB2020, iTALK; secreted ligand; inferred from the human pair; literature supported; stimulation; PMID 12493742
BMP10 (Bone morphogenetic protein 10): listed by Baccin 2019 (via LIANA), CellTalkDB, ConnectomeDB2025, EMBRACE (via LIANA), Guide to Pharmacology (via LIANA), LRdb, NicheNet v1, NicheNet v2, OmniPath ligrecextra, Pavlicev 2017, Ramilowski 2015, connectomeDB2020, iTALK; secreted ligand; literature supported; stimulation; PMID 16049014, 22718755, 35643319
BMP15 (Bone morphogenetic protein 15): listed by Baccin 2019 (via LIANA), CellTalkDB, Cellinker (via LIANA), ConnectomeDB2025, LIANA consensus, NicheNet v1, NicheNet v2, OmniPath ligrecextra, Pavlicev 2017, Ramilowski 2015, connectomeDB2020, iTALK; secreted ligand; literature supported; PMID 26198319, 2419820, 12419820, 27252362
GDF5 (Growth/differentiation factor 5): listed by Baccin 2019 (via LIANA), CellTalkDB, ConnectomeDB2025, EMBRACE (via LIANA), LRdb, NicheNet v1, NicheNet v2, OmniPath ligrecextra, Qiao 2014, Ramilowski 2015, connectomeDB2020, iTALK; secreted ligand; literature supported; predicted; stimulation; PMID 8702914
INHBE (Inhibin beta E chain): listed by CellCall (via LIANA), CellPhoneDB (via LIANA), CellPhoneDB v5, CellTalkDB, Cellinker (via LIANA), ConnectomeDB2025, EMBRACE (via LIANA), NicheNet v1, NicheNet v2, OmniPath ligrecextra, Ramilowski 2015, iTALK; Signaling by Inhibin/Activin; ligand-receptor; inferred from the human pair; putative; stimulation; PMID 22710174, 9748228
NODAL (Nodal homolog): listed by Baccin 2019 (via LIANA), CellCall (via LIANA), CellTalkDB, ConnectomeDB2025, EMBRACE (via LIANA), LRdb, NicheNet v1, NicheNet v2, OmniPath ligrecextra, Ramilowski 2015, connectomeDB2020, iTALK; secreted ligand; inferred from the human pair; literature supported; stimulation; PMID 11952836
GDF11 (Growth/differentiation factor 11): listed by Baccin 2019 (via LIANA), CellTalkDB, ConnectomeDB2025, EMBRACE (via LIANA), LRdb, NicheNet v1, NicheNet v2, OmniPath ligrecextra, Ramilowski 2015, connectomeDB2020, iTALK; secreted ligand; literature supported; stimulation; PMID 26198319, 32196115, 12414726, 35643319
GDF2 (Growth/differentiation factor 2): listed by Baccin 2019 (via LIANA), CellTalkDB, ConnectomeDB2025, Guide to Pharmacology (via LIANA), LRdb, NicheNet v1, NicheNet v2, OmniPath ligrecextra, Ramilowski 2015, connectomeDB2020, iTALK; secreted ligand; literature supported; predicted; stimulation; PMID 22622516, 19996292, 17311849, 22718755
GDF7 (Growth/differentiation factor 7): listed by Baccin 2019 (via LIANA), CellTalkDB, ConnectomeDB2025, Guide to Pharmacology (via LIANA), LRdb, NicheNet v1, NicheNet v2, OmniPath ligrecextra, Ramilowski 2015, connectomeDB2020, iTALK; secreted ligand; literature supported; stimulation; PMID 16049014, 21702718
BMP3 (Bone morphogenetic protein 3): listed by Baccin 2019 (via LIANA), Cellinker (via LIANA), ConnectomeDB2025, EMBRACE (via LIANA), NicheNet v1, NicheNet v2, OmniPath ligrecextra, Pavlicev 2017, Ramilowski 2015, iTALK; inferred from the human pair; putative; PMID 17924656, 27252362
BMP4 (Bone morphogenetic protein 4): listed by Baccin 2019 (via LIANA), ConnectomeDB2025, EMBRACE (via LIANA), Guide to Pharmacology (via LIANA), NicheNet v1, NicheNet v2, OmniPath ligrecextra, Pavlicev 2017, Ramilowski 2015, iTALK; putative; stimulation; PMID 28126904, 20959140
TDGF1: listed by CellTalkDB, Cellinker (via LIANA), LIANA consensus, LRdb, NicheNet v1, NicheNet v2, Ramilowski 2015, connectomeDB2020, iTALK; secreted ligand; literature supported; growth factor; PMID 12682303
BMP5 (Bone morphogenetic protein 5): listed by EMBRACE (via LIANA), Guide to Pharmacology (via LIANA), NicheNet v1, NicheNet v2, OmniPath ligrecextra, Pavlicev 2017, Ramilowski 2015, iTALK; putative; stimulation
LEFTY2 (Left-right determination factor 2): listed by CellTalkDB, Cellinker (via LIANA), ConnectomeDB2025, LIANA consensus, LRdb, NicheNet v1, NicheNet v2, OmniPath ligrecextra; inferred from the human pair; predicted; PMID 32196115, 11952836
BMP8B (Bone morphogenetic protein 8B): listed by Guide to Pharmacology (via LIANA), NicheNet v1, NicheNet v2, OmniPath ligrecextra, Pavlicev 2017, Ramilowski 2015, iTALK; putative; stimulation
GDF1 (Embryonic growth/differentiation factor 1): listed by CellTalkDB, ConnectomeDB2025, Guide to Pharmacology (via LIANA), LRdb, NicheNet v1, NicheNet v2, OmniPath ligrecextra; inferred from the human pair; predicted; stimulation; PMID 24798330, 17936261
LEFTY1 (Left-right determination factor 1): listed by CellTalkDB, ConnectomeDB2025, LIANA consensus, LRdb, NicheNet v1, NicheNet v2, OmniPath ligrecextra; inferred from the human pair; predicted; PMID 32196115, 11952836
BMP8A (Bone morphogenetic protein 8A): listed by ConnectomeDB2025, Guide to Pharmacology (via LIANA), NicheNet v2, OmniPath ligrecextra, connectomeDB2020; secreted ligand; stimulation; PMID 28465413
CFC1 (Cryptic protein): listed by CellTalkDB, LIANA consensus, LRdb, NicheNet v2, OmniPath ligrecextra; PMID 32196115
GDF10 (Growth/differentiation factor 10): listed by ConnectomeDB2025, Guide to Pharmacology (via LIANA), NicheNet v2, OmniPath ligrecextra; inferred from the human pair; stimulation; PMID 22155034
GDF3 (Growth/differentiation factor 3): listed by ConnectomeDB2025, Guide to Pharmacology (via LIANA), NicheNet v2, OmniPath ligrecextra; inferred from the human pair; stimulation; PMID 17936261
INHA+INHBA: listed by CellChatDB (via LIANA), CellChatDB v2, LIANA consensus; ACTIVIN signalling; secreted signaling; PMID 15027884
CRIPTO (Protein Cripto): listed by ConnectomeDB2025, OmniPath ligrecextra; inferred from the human pair; inhibition; PMID 12682303
GDF6 (Growth/differentiation factor 6): listed by ConnectomeDB2025, NicheNet v2; PMID 16049014, 21702718
MSTN (Growth/differentiation factor 8): listed by ConnectomeDB2025, NicheNet v2; PMID 11459935, 25641196
ACVRL1 (Activin receptor type-1-like): listed by Cellinker (via LIANA)
BAMBI (BMP and activin membrane-bound inhibitor homolog): listed by OmniPath ligrecextra; inhibition
D-Mannose: listed by MetaLinksDB; metabolite binding; score 795
ENG (Endoglin): listed by NicheNet v2
Polyethylene glycol: listed by MetaLinksDB; metabolite binding; score 800
Sulfate: listed by MetaLinksDB; metabolite binding; score 800
TDGF1P3: listed by NicheNet v2

Receptor: ACVR2A
Protein name: Activin receptor type-2A